B4GALT5 (Homo sapiens): relations recorded in HumanCyc
These relations were computed from reaction records, so a cited paper may support only one of the underlying steps.

B4GALT5 catalyses a step that follows the step catalysed by GALT; HEXA; HEXB; NAGLU; OGA [PMID 11788610].
B4GALT5 catalyses a step that precedes the step catalysed by NME1 [PMID 9924799]; NME2 [PMID 9924799]; NME2P1; NME3; NME4 [PMID 9098850]; NME5; NME6; NME7; RRM1 [PMID 16376858]; RRM2 [PMID 16376858]; RRM2B.
B4GALT5 controls consumption of N-acetyl-D-glucosamine; UDP-alpha-D-galactose(2-) [PMID 1714903, 9435216, 9597550, 11588157, 11901181, 15939404 and 4 more].
B4GALT5 controls production of UDP(3-) [PMID 1714903, 1903938, 3094506, 3144273, 9405390, 9435216 and 9 more]; beta-D-Galp-(1->4)-D-GlcpNAc.